clec14a (ZFIN:ZDB-GENE-030131-5536)
Organism: Danio rerio
Type: Gene Ontology causal activity model

Annotated activities:
- clec14a acts causally upstream of or within angiogenesis [PMID 28007601]